Left side:
- cytidine(34) in mitochondrial tRNA: GENERIC:13453; reactive part CMP residue (CHEBI:82748)
- S-adenosyl-L-methionine [S-adenosyl-L-methionine zwitterion]: CHEBI:59789; formula C15H23N6O5S, charge 1; SMILES C[S+](CC[C@H]([NH3+])C(=O)[O-])C[C@H]1O[C@@H](n2cnc3c(N)ncnc32)[C@H](O)[C@@H]1O
Right side:
- 5-methylcytidine(34) in mitochondrial tRNA: GENERIC:13451; reactive part 5-methylcytidine 5'-phosphate residue (CHEBI:74483)
- S-adenosyl-L-homocysteine [S-adenosyl-L-homocysteine zwitterion]: CHEBI:57856; formula C14H20N6O5S, charge 0; SMILES Nc1ncnc2c1ncn2[C@@H]1O[C@H](CSCC[C@H]([NH3+])C(=O)[O-])[C@@H](O)[C@H]1O
- H(+) [hydron]: CHEBI:15378; formula H, charge 1; SMILES [H+]
Reaction SMILES (left to right): *O[C@H]1[C@@H](O)[C@H](N2C=CC(N)=NC2=O)O[C@@H]1COP(*)(=O)[O-].C[S+](CC[C@H]([NH3+])C(=O)[O-])C[C@H]1O[C@@H](N2C=NC3=C2N=CN=C3N)[C@H](O)[C@@H]1O>>*O[C@H]1[C@@H](O)[C@H](N2C=C(C)C(N)=NC2=O)O[C@@H]1COP(*)(=O)[O-].NC1=NC=NC2=C1N=CN2[C@@H]1O[C@H](CSCC[C@H]([NH3+])C(=O)[O-])[C@@H](O)[C@H]1O.[H+]
Status: approved, chemically balanced.

Enzymes curated in Swiss-Prot (4 proteins, 4 organisms):
- Homo sapiens (Human): NSUN3, tRNA (cytosine(34)-C(5))-methyltransferase, mitochondrial (Q9H649; physiological direction left-to-right; experimental; PMID:27214402, PMID:27356879, PMID:27497299)
- Bos taurus (Bovine): NSUN3, tRNA (cytosine(34)-C(5))-methyltransferase, mitochondrial (Q0P5D8; physiological direction left-to-right; by similarity)
- Danio rerio (Zebrafish) (Brachydanio rerio): nsun3, tRNA (cytosine(34)-C(5))-methyltransferase, mitochondrial (Q4KMK0; physiological direction left-to-right; by similarity)
- Mus musculus (Mouse): Nsun3, tRNA (cytosine(34)-C(5))-methyltransferase, mitochondrial (Q8CCT7; physiological direction left-to-right; by similarity)

Literature: PMID:27356879, PMID:27214402, PMID:27497299

These participants make up RHEA:53076: cytidine(34) in mitochondrial tRNA + S-adenosyl-L-methionine = 5-methylcytidine(34) in mitochondrial tRNA + S-adenosyl-L-homocysteine + H(+)
Gene Ontology function: GO:0016428 tRNA (cytidine-N5)-methyltransferase activity
Specific form of: a cytidine in tRNA + S-adenosyl-L-methionine = a 5-methylcytidine in tRNA + S-adenosyl-L-homocysteine + H(+) (RHEA:61468)
General form of 1 reaction(s):
- 5-methylcytidine(34) in mitochondrial tRNA(Met) + 2 2-oxoglutarate + 2 O2 = 5-formylcytidine(34) in mitochondrial tRNA(Met) + 2 succinate + 2 CO2 + H2O (RHEA:54144)
